Zfp319 (MGI:MGI:1890618)
Organism: Mus musculus
Type: Gene Ontology causal activity model

Other statements:
- Zfp319 (located in nucleus) [direct assay: PMID 11161788]